An enzyme

## Reaction
  S-adenosyl-L-methionine + demethyldecarbamoylnovobiocin = S-adenosyl-L-homocysteine + decarbamoylnovobiocin

## Reactions in KEGG
  Demethyldecarbamoylnovobiocin + S-Adenosyl-L-methionine <=> Decarbamoylnovobiocin + S-Adenosyl-L-homocysteine (R06771)

## Substrates
  S-adenosyl-L-methionine; demethyldecarbamoylnovobiocin

## Products
  S-adenosyl-L-homocysteine; decarbamoylnovobiocin

## Pathways
  Novobiocin biosynthesis (map00401)
  Metabolic pathways (map01100)
  Biosynthesis of secondary metabolites (map01110)

The enzyme described above: demethyldecarbamoylnovobiocin O-methyltransferase
EC 2.1.1.285
Class: Transferases > Transferring one-carbon groups > Methyltransferases
Systematic name: S-adenosyl-L-methionine:demethyldecarbamoylnovobiocin 4''-O-methyltransferase
Also called: NovP

## Comment
  The enzyme is involved in the biosynthesis of the aminocoumarin antibiotic novobiocin.

## Orthologs
  demethyldecarbamoylnovobiocin O-methyltransferase (novP, cloP, K12712)

## History
  EC 2.1.1.285 created 2013

## References
  Freel Meyers CL et al. Characterization of NovP and NovN: completion of novobiocin biosynthesis by sequential tailoring of the noviosyl ring. Angew Chem Int Ed Engl 43:67-70 (2004) PMID:14694473
  Gomez Garcia I et al. The crystal structure of the novobiocin biosynthetic enzyme NovP: the first representative structure for the TylF O-methyltransferase superfamily. J Mol Biol 395:390-407 (2010) PMID:19857499
